RHEA:44544: a fatty acid(out) + ATP + H2O = a fatty acid(in) + ADP + phosphate + H(+)

Left side:
- a fatty acid [fatty acid anion] (outside): CHEBI:28868; formula CO2R, charge -1; SMILES *C(=O)[O-]
- ATP [ATP(4−)]: CHEBI:30616; formula C10H12N5O13P3, charge -4; SMILES Nc1ncnc2c1ncn2[C@@H]1O[C@H](COP(=O)([O-])OP(=O)([O-])OP(=O)([O-])[O-])[C@@H](O)[C@H]1O
- H2O [water]: CHEBI:15377; formula H2O, charge 0; SMILES O
Right side:
- a fatty acid [fatty acid anion] (inside): CHEBI:28868; formula CO2R, charge -1; SMILES *C(=O)[O-]
- ADP [ADP(3−)]: CHEBI:456216; formula C10H12N5O10P2, charge -3; SMILES Nc1ncnc2c1ncn2[C@@H]1O[C@H](COP(=O)([O-])OP(=O)([O-])[O-])[C@@H](O)[C@H]1O
- phosphate [hydrogenphosphate]: CHEBI:43474; formula HO4P, charge -2; SMILES O=P([O-])([O-])O
- H(+) [hydron]: CHEBI:15378; formula H, charge 1; SMILES [H+]
Reaction SMILES (left to right): *C(=O)[O-].NC1=NC=NC2=C1N=CN2[C@@H]1O[C@H](COP(=O)([O-])OP(=O)([O-])OP(=O)([O-])[O-])[C@@H](O)[C@H]1O.[H]O[H]>>*C(=O)[O-].NC1=NC=NC2=C1N=CN2[C@@H]1O[C@H](COP(=O)([O-])OP(=O)([O-])[O-])[C@@H](O)[C@H]1O.O=P([O-])([O-])O.[H+]
Status: approved, transport across a membrane, chemically balanced.
General form of 1 reaction(s):
- dodecanoate(out) + ATP + H2O = dodecanoate(in) + ADP + phosphate + H(+) (RHEA:39279)

Enzymes curated in Swiss-Prot (3 proteins, 3 organisms):
- Mycobacterium tuberculosis (strain ATCC 25618 / H37Rv): mceG, Mce transport system ATP-binding protein MceG (P9WQL5; physiological direction left-to-right; curator inference; PMID:36642182)
- Mycobacterium tuberculosis (strain CDC 1551 / Oshkosh): mceG, Mce transport system ATP-binding protein MceG (P9WQL4; physiological direction left-to-right; by similarity)
- Mycolicibacterium smegmatis (strain ATCC 700084 / mc(2)155) (Mycobacterium smegmatis): mceG, Mce transport system ATP-binding protein MceG (A0QS64; physiological direction left-to-right; curator inference; PMID:37495693)

Literature: PMID:15699031, PMID:12533547, PMID:10471110
